Tiomolibdic acid (INN)
KEGG drug D12485

Properties
- Formula: MoS4. 2H
- Exact mass: 227.8093
- Mol weight: 226.24

Efficacy
- Chelating agent (metal)

Class
- Vitamin and mineral
- DG01692  Chelator

Classification
- Anatomical Therapeutic Chemical (ATC) classification > A ALIMENTARY TRACT AND METABOLISM > A16 OTHER ALIMENTARY TRACT AND METABOLISM PRODUCTS > A16A OTHER ALIMENTARY TRACT AND METABOLISM PRODUCTS > A16AX Various alimentary tract and metabolism products > A16AX22 Tiomolibdic acid
- Drug groups > Vitamin and mineral > DG01692  Chelator > DG03249  Thiomolibdic acid

Comment
- ATC code: A16AX22
- Chemical structure group: DG03249

Cross-references
- CAS: 13818-85-4
- PubChem: 497620898
